Relations of Homo sapiens PICK1 in PhosphoSitePlus, through Pathway Commons

PICK1 has its phosphorylation controlled by GSK3B [PMID 24670416, 24719451, 26472923, 27251275].